Reaction: 6,7-Bis(trifluoromethyl)-8-ribityllumazine hydrate + Riboflavin synthase <-> Enzyme-ligand complex (SABIO-RK)

Escherichia coli: riboflavin synthase (EC 2.5.1.9), ribC (P0AFU8). Source: Riboflavin synthase of Escherichia coli. Effect of single amino acid substitutions on reaction rate and ligand binding properties (PMID 11278450).
  - 6,7-Bis(trifluoromethyl)-8-ribityllumazine hydrate + Riboflavin synthase => Enzyme-ligand complex
  - Riboflavin synthase + 6,7-Bis(trifluoromethyl)-8-ribityllumazine hydrate => Enzyme-ligand complex